Rotenone (part 7 of 8)
Rattus norvegicus, Comparative Toxicogenomics Database, MeSH D012402

- Rotenone results in increased negative regulation of glutathione peroxidase activity, in Dopaminergic Neurons, Cell Line (PMID 30472438)
- Roflumilast affects the reaction [Rotenone results in increased negative regulation of locomotion], in Brain, Hindlimb (PMID 37105514)
- Rotenone results in increased negative regulation of locomotion, in Brain, Hindlimb (PMID 37105514)
- Rotenone results in increased negative regulation of lymphoid progenitor cell differentiation, in Bone Marrow (PMID 28374803)
- 1-(1-acetyl-piperidine-4-yl)-3-adamantan-1-yl-urea inhibits the reaction [Rotenone results in increased negative regulation of mitochondrial electron transport, NADH to ubiquinone], in Dopaminergic Neurons, Cell Line (PMID 30472438)
- [lipopolysaccharide, Escherichia coli O111 B4 co-treated with Rotenone] results in increased negative regulation of mitochondrial electron transport, NADH to ubiquinone, in Neocortex, Mitochondria (PMID 30328585)
- Rotenone results in increased negative regulation of mitochondrial electron transport, NADH to ubiquinone, in Dopaminergic Neurons, Cell Line (PMID 30472438)
- Rotenone results in increased negative regulation of mitochondrial electron transport, NADH to ubiquinone, in Mitochondria, Liver (PMID 28374803)
- nardosinone inhibits the reaction [Rotenone results in increased negative regulation of mitochondrial membrane permeability], in Mitochondria (PMID 35728354)
- Rotenone results in increased negative regulation of mitochondrial membrane permeability, in Mitochondria (PMID 35728354)
- nardosinone inhibits the reaction [Rotenone results in increased negative regulation of mitochondrial membrane potential], in Mitochondria (PMID 35728354)
- Rotenone results in increased negative regulation of mitochondrial membrane potential, in Mitochondria (PMID 35728354)
- Rotenone results in increased negative regulation of mitotic cell cycle, in Dopaminergic Neurons, Cell Line, Tumor (PMID 18538940)
- Rotenone results in increased negative regulation of multicellular organism growth, in Body Regions (PMID 28374803)
- Rotenone results in increased negative regulation of myeloid leukocyte differentiation, in Bone Marrow (PMID 28374803)
- [fasudil results in decreased susceptibility to Rotenone] which results in increased negative regulation of neuron death, in Mesencephalon, Dopaminergic Neurons, Cells, Cultured (PMID 32481507)
- [propionic acid results in decreased susceptibility to Rotenone] which results in increased negative regulation of neuron death, in Mesencephalon, Dopaminergic Neurons, Cells, Cultured (PMID 32481507)
- Rotenone results in increased negative regulation of organ growth, in Liver (PMID 28374803)
- Rotenone results in increased negative regulation of organ growth, in Kidney (PMID 28374803)
- 1-(1-acetyl-piperidine-4-yl)-3-adamantan-1-yl-urea inhibits the reaction [Rotenone results in increased negative regulation of superoxide dismutase activity], in Dopaminergic Neurons, Cell Line (PMID 30472438)
- Histone Deacetylase Inhibitors inhibits the reaction [icariin inhibits the reaction [Rotenone results in increased negative regulation of superoxide dismutase activity]], in PC12 Cells (PMID 31251943)
- icariin inhibits the reaction [Rotenone results in increased negative regulation of superoxide dismutase activity], in PC12 Cells (PMID 31251943)
- Rotenone results in increased negative regulation of superoxide dismutase activity, in Dopaminergic Neurons, Cell Line (PMID 30472438)
- Rotenone results in increased negative regulation of superoxide dismutase activity, in PC12 Cells (PMID 31251943)
- empagliflozin inhibits the reaction [Rotenone affects neuromuscular process] (PMID 35654124)
- Rotenone affects neuromuscular process (PMID 35654124)
- 3-(2,4-dichloro-5-methoxyphenyl)-2-sulfanyl-4(3H)-quinazolinone inhibits the reaction [Rotenone affects neuromuscular process controlling balance] (PMID 32088201)
- Apomorphine inhibits the reaction [Rotenone affects neuromuscular process controlling balance] (PMID 31814881)
- Rotenone affects neuromuscular process controlling balance (PMID 31814881, 32088201)
- Rotenone results in decreased neuronal cell body, in Substantia Nigra (PMID 27585560)
- caryophyllene inhibits the reaction [Rotenone results in increased neuron death], in Substantia Nigra, Dopaminergic Neurons (PMID 27316720)
- caryophyllene inhibits the reaction [Rotenone results in increased neuron death], in Corpus Striatum, Nerve Fibers, Dopaminergic Neurons (PMID 27316720)
- Dabigatran inhibits the reaction [Rotenone results in increased neuron death], in Substantia Nigra, Dopaminergic Neurons (PMID 28585189)
- Quinolones inhibits the reaction [Rotenone results in increased neuron death], in Mesencephalon, Cells, Cultured (PMID 20038714)
- repaglinide inhibits the reaction [Rotenone results in increased neuron death], in Pars Compacta, Dopaminergic Neurons (PMID 36538285)
- Rotenone results in increased neuron death, in Mesencephalon, Cells, Cultured (PMID 20038714)
- Rotenone results in increased neuron death, in Substantia Nigra, Dopaminergic Neurons (PMID 27316720, 28585189)
- Rotenone results in increased neuron death, in Corpus Striatum, Nerve Fibers, Dopaminergic Neurons (PMID 27316720)
- Rotenone results in increased neuron death, in Pars Compacta, Dopaminergic Neurons (PMID 36538285)
- Rotenone results in increased neuron death, in Cerebral Cortex, Neurons, Cells, Cultured (PMID 25461191)
- [fasudil results in decreased susceptibility to Rotenone] which results in increased neuron projection extension, in Mesencephalon, Dopaminergic Neurons, Cells, Cultured (PMID 32481507)
- Rotenone results in decreased neuron projection extension, in Mesencephalon, Dopaminergic Neurons, Cells, Cultured (PMID 32481507)
- Apigenin inhibits the reaction [Rotenone results in increased nitric oxide biosynthetic process], in Corpus Striatum (PMID 28389404)
- Rotenone results in increased nitric oxide biosynthetic process, in Corpus Striatum (PMID 28389404)
- carbidopa, levodopa drug combination inhibits the reaction [[Rotenone affects norepinephrine metabolic process] which results in decreased abundance of Norepinephrine], in Brain (PMID 34042043)
- Chloroquine inhibits the reaction [Venlafaxine Hydrochloride inhibits the reaction [[Rotenone affects norepinephrine metabolic process] which results in decreased abundance of Norepinephrine]], in Hippocampus (PMID 35104487)
- Curcumin inhibits the reaction [[Rotenone affects norepinephrine metabolic process] which results in decreased abundance of Norepinephrine], in Brain (PMID 34042043)
- Rotenone affects norepinephrine metabolic process, in Brain (PMID 34042043)
- Rotenone affects norepinephrine metabolic process, in Hippocampus (PMID 35104487)
- [Rotenone affects norepinephrine metabolic process] which results in decreased abundance of Norepinephrine, in Brain (PMID 34042043)
- [Rotenone affects norepinephrine metabolic process] which results in decreased abundance of Norepinephrine, in Hippocampus (PMID 35104487)
- Venlafaxine Hydrochloride inhibits the reaction [[Rotenone affects norepinephrine metabolic process] which results in decreased abundance of Norepinephrine], in Hippocampus (PMID 35104487)
- ZM 241385 inhibits the reaction [[Rotenone affects norepinephrine metabolic process] which results in decreased abundance of Norepinephrine], in Brain (PMID 34042043)
- Rotenone affects nucleus organization, in Brain, Corpus Striatum, Neurons (PMID 26446018)
- Rotenone affects nucleus organization, in Brain, Substantia Nigra, Neurons (PMID 26446018)
- salubrinal inhibits the reaction [Rotenone affects nucleus organization], in Brain, Corpus Striatum, Neurons (PMID 26446018)
- salubrinal inhibits the reaction [Rotenone affects nucleus organization], in Brain, Substantia Nigra, Neurons (PMID 26446018)
- Rotenone results in decreased ossification involved in bone maturation, in Femur (PMID 28374803)
- Catechin inhibits the reaction [Rotenone results in decreased oxidative phosphorylation], in Corpus Striatum (PMID 35337893)
- Quercetin inhibits the reaction [Rotenone results in decreased oxidative phosphorylation], in Corpus Striatum (PMID 35337893)
- Rotenone results in decreased oxidative phosphorylation, in Corpus Striatum (PMID 35337893)
- Rotenone results in increased peptidase activator activity involved in apoptotic process, in Mesencephalon, Dopaminergic Neurons, Cells, Cultured (PMID 31022188)
- Rotenone results in decreased peristalsis, in Intestines (PMID 36965781)
- vinpocetine inhibits the reaction [Rotenone results in decreased peristalsis], in Intestines (PMID 36965781)
- 7-methyl-5-(1-((3-(trifluoromethyl)phenyl)acetyl)-2,3-dihydro-1H-indol-5-yl)-7H-pyrrolo(2,3-d)pyrimidin-4-amine inhibits the reaction [Rotenone results in increased PERK-mediated unfolded protein response], in Myocytes, Cardiac, Cell Line, Transformed (PMID 33137417)
- ADIPOQ protein inhibits the reaction [Rotenone results in increased PERK-mediated unfolded protein response], in Myocytes, Cardiac, Cell Line, Transformed (PMID 33137417)
- dorsomorphin inhibits the reaction [ADIPOQ protein inhibits the reaction [Rotenone results in increased PERK-mediated unfolded protein response]], in Myocytes, Cardiac, Cell Line, Transformed (PMID 33137417)
- dorsomorphin promotes the reaction [Rotenone results in increased PERK-mediated unfolded protein response], in Myocytes, Cardiac, Cell Line, Transformed (PMID 33137417)
- Rotenone results in increased PERK-mediated unfolded protein response, in Myocytes, Cardiac, Cell Line, Transformed (PMID 33137417)
- Curcumin analog inhibits the reaction [Rotenone results in increased positive regulation of apoptotic DNA fragmentation], in Dopaminergic Neurons, Cell Line (PMID 27535828)
- Rotenone results in increased positive regulation of apoptotic DNA fragmentation, in Dopaminergic Neurons, Cell Line (PMID 27535828)
- ADIPOQ protein inhibits the reaction [Rotenone results in increased positive regulation of apoptotic process], in Myocytes, Cardiac, Cell Line, Transformed (PMID 33137417)
- baicalin inhibits the reaction [Rotenone results in increased positive regulation of apoptotic process], in PC12 Cells (PMID 25423838)
- dorsomorphin inhibits the reaction [ADIPOQ protein inhibits the reaction [Rotenone results in increased positive regulation of apoptotic process]], in Myocytes, Cardiac, Cell Line, Transformed (PMID 33137417)
- Ellagic Acid inhibits the reaction [Rotenone results in increased positive regulation of apoptotic process], in PC12 Cells (PMID 25247703)
- Rifampin inhibits the reaction [Rotenone results in increased positive regulation of apoptotic process], in PC12 Cells (PMID 28132806)
- Rotenone results in increased positive regulation of apoptotic process, in Dopaminergic Neurons, Cell Line (PMID 26141520)
- Rotenone results in increased positive regulation of apoptotic process, in Corpus Striatum (PMID 25502462)
- Rotenone results in increased positive regulation of apoptotic process, in PC12 Cells (PMID 25247703, 25423838, 28132806)
- Rotenone results in increased positive regulation of apoptotic process, in Myocytes, Cardiac, Cell Line, Transformed (PMID 33137417)
- UBE2I affects the reaction [Rifampin inhibits the reaction [Rotenone results in increased positive regulation of apoptotic process]], in PC12 Cells (PMID 28132806)
- Ursodeoxycholic Acid inhibits the reaction [Rotenone results in increased positive regulation of apoptotic process], in Corpus Striatum (PMID 25502462)
- Rotenone results in decreased positive regulation of ATP biosynthetic process, in Dopaminergic Neurons, Cell Line (PMID 26141520)
- [Rotenone results in decreased positive regulation of ATP biosynthetic process] which results in decreased abundance of Adenosine Triphosphate, in Dopaminergic Neurons, Cell Line (PMID 26141520)
- Rotenone results in increased positive regulation of autophagosome assembly, in PC12 Cells (PMID 26031332)
- 1-(1-acetyl-piperidine-4-yl)-3-adamantan-1-yl-urea inhibits the reaction [Rotenone results in increased positive regulation of cell death], in Dopaminergic Neurons, Cell Line (PMID 30472438)
- PQQ Cofactor inhibits the reaction [Rotenone results in increased positive regulation of cell death], in Astrocytes, Cell Line, Tumor (PMID 26276080)
- Resveratrol inhibits the reaction [Rotenone affects positive regulation of cell death], in Neurons, Cells, Cultured (PMID 23593274)
- Rotenone affects positive regulation of cell death, in Neurons, Cells, Cultured (PMID 23593274)
- Rotenone results in increased positive regulation of cell death, in Astrocytes, Cell Line, Tumor (PMID 26276080)
- Rotenone results in increased positive regulation of cell death, in Dopaminergic Neurons, Cell Line (PMID 30472438)
- Rotenone inhibits the reaction [Potassium Chloride results in increased positive regulation of cytosolic calcium ion concentration], in PC12 Cells (PMID 28774849)
- Rotenone inhibits the reaction [Phenylephrine results in increased positive regulation of DNA biosynthetic process], in Aorta, Thoracic, Muscle, Smooth, Vascular, Cells, Cultured (PMID 14656924)
- Rotenone results in decreased positive regulation of DNA biosynthetic process, in Aorta, Thoracic, Muscle, Smooth, Vascular, Cells, Cultured (PMID 14656924)
- Rotenone results in decreased positive regulation of dopamine biosynthetic process, in Substantia Nigra (PMID 28526446)
- thymoquinone inhibits the reaction [Rotenone results in decreased positive regulation of dopamine biosynthetic process], in Substantia Nigra (PMID 28526446)
- Roflumilast inhibits the reaction [Rotenone results in increased positive regulation of dopamine metabolic process], in Brain, Corpus Striatum (PMID 37105514)
- Rotenone results in increased positive regulation of dopamine metabolic process, in Brain, Corpus Striatum (PMID 37105514)
- Rotenone results in increased positive regulation of glycolytic process, in Myocytes, Cardiac, Cell Line, Transformed (PMID 33137417)
- [Rotenone results in increased positive regulation of glycolytic process] which results in decreased abundance of Glucose, in Myocytes, Cardiac, Cell Line, Transformed (PMID 33137417)
- [Rotenone results in increased positive regulation of glycolytic process] which results in increased abundance of Lactic Acid, in Myocytes, Cardiac, Cell Line, Transformed (PMID 33137417)
- Rotenone promotes the reaction [Ethanol results in increased positive regulation of histone H3-K9 acetylation], in Hepatocytes, Cells, Cultured (PMID 20705415)
- Rotenone results in increased positive regulation of histone H3-K9 acetylation, in Hepatocytes, Cells, Cultured (PMID 20705415)
- Rotenone results in increased positive regulation of hydrogen peroxide biosynthetic process, in Dopaminergic Neurons, Cell Line (PMID 27535828)
- Ellagic Acid inhibits the reaction [Rotenone promotes the reaction [SNCAIP protein results in increased positive regulation of inclusion body assembly]], in PC12 Cells (PMID 25247703)
- Ellagic Acid inhibits the reaction [Rotenone promotes the reaction [SNCA protein results in increased positive regulation of inclusion body assembly]], in PC12 Cells (PMID 25247703)
- Ellagic Acid inhibits the reaction [Rotenone results in increased positive regulation of inclusion body assembly], in PC12 Cells (PMID 25247703)
- Rotenone promotes the reaction [SNCAIP protein results in increased positive regulation of inclusion body assembly], in PC12 Cells (PMID 25247703)
- Rotenone promotes the reaction [SNCA protein results in increased positive regulation of inclusion body assembly], in PC12 Cells (PMID 25247703)
- Rotenone results in increased positive regulation of inclusion body assembly, in PC12 Cells (PMID 25247703)
- Resveratrol inhibits the reaction [Rotenone affects positive regulation of inflammatory response], in Microglia, Cells, Cultured (PMID 23593274)
- Rotenone affects positive regulation of inflammatory response, in Microglia, Cells, Cultured (PMID 23593274)
- Rotenone results in increased positive regulation of Lewy body formation, in Mesencephalon, Dopaminergic Neurons, Cells, Cultured (PMID 31022188)
- 2-(2-amino-3-methoxyphenyl)-4H-1-benzopyran-4-one inhibits the reaction [Aprepitant inhibits the reaction [Rotenone results in increased positive regulation of lipid catabolic process]], in Corpus Striatum (PMID 37224993)
- Aprepitant inhibits the reaction [Rotenone results in increased positive regulation of lipid catabolic process], in Corpus Striatum (PMID 37224993)
- Rotenone results in increased positive regulation of lipid catabolic process, in Corpus Striatum (PMID 37224993)
- Rotenone promotes the reaction [Soot results in increased positive regulation of microglial cell activation], in Neuroglia, Cells, Cultured (PMID 28283350)
- Rotenone results in increased positive regulation of microglial cell activation, in Corpus Striatum (PMID 27317300)
- PQQ Cofactor inhibits the reaction [Rotenone results in increased positive regulation of microtubule depolymerization], in Embryo, Mammalian, Mesencephalon, Neurons, Cells, Cultured (PMID 27108097)
- Rotenone results in increased positive regulation of microtubule depolymerization, in Embryo, Mammalian, Mesencephalon, Neurons, Cells, Cultured (PMID 27108097)
- Rotenone results in decreased positive regulation of mitochondrial electron transport, NADH to ubiquinone, in Liver, Submitochondrial Particles (PMID 24295472)
- Rotenone results in decreased positive regulation of mitochondrial electron transport, NADH to ubiquinone, in Brain, Mitochondria (PMID 27510327)
- Rotenone results in decreased positive regulation of mitochondrial electron transport, NADH to ubiquinone, in Corpus Striatum (PMID 25446674)
- saxagliptin inhibits the reaction [Rotenone results in decreased positive regulation of mitochondrial electron transport, NADH to ubiquinone], in Corpus Striatum (PMID 25446674)
- 1-(1-acetyl-piperidine-4-yl)-3-adamantan-1-yl-urea inhibits the reaction [Rotenone results in decreased positive regulation of mitochondrial membrane potential], in Dopaminergic Neurons, Cell Line (PMID 30472438)
- PQQ Cofactor inhibits the reaction [Rotenone results in decreased positive regulation of mitochondrial membrane potential], in Embryo, Mammalian, Mesencephalon, Neurons, Cells, Cultured (PMID 27108097)
- Rotenone results in decreased positive regulation of mitochondrial membrane potential, in Dopaminergic Neurons, Cell Line (PMID 30472438)
- Rotenone results in decreased positive regulation of mitochondrial membrane potential, in Embryo, Mammalian, Mesencephalon, Neurons, Cells, Cultured (PMID 27108097)
- Curcumin analog inhibits the reaction [Rotenone results in increased positive regulation of necrotic cell death], in Dopaminergic Neurons, Cell Line (PMID 27535828)
- Curcumin inhibits the reaction [Rotenone results in increased positive regulation of necrotic cell death], in Dopaminergic Neurons, Cell Line (PMID 27535828)
- Rotenone results in increased positive regulation of necrotic cell death, in Dopaminergic Neurons, Cell Line (PMID 27535828)
- Rotenone results in increased positive regulation of necrotic cell death, in Mesencephalon, Dopaminergic Neurons, Cells, Cultured (PMID 31022188)
- Rotenone results in increased positive regulation of necrotic cell death, in Brain, Neurons (PMID 35833337)
- Curcumin analog inhibits the reaction [Rotenone results in increased positive regulation of neuron apoptotic process], in Dopaminergic Neurons, Cell Line (PMID 27535828)
- Edaravone inhibits the reaction [Rotenone results in increased positive regulation of neuron apoptotic process], in Pars Compacta (PMID 27108097)
- NDUFS1 mRNA promotes the reaction [PQQ Cofactor inhibits the reaction [Rotenone results in increased positive regulation of neuron apoptotic process]], in Embryo, Mammalian, Mesencephalon, Neurons, Cells, Cultured (PMID 27108097)
- NDUFS4 mRNA promotes the reaction [PQQ Cofactor inhibits the reaction [Rotenone results in increased positive regulation of neuron apoptotic process]], in Embryo, Mammalian, Mesencephalon, Neurons, Cells, Cultured (PMID 27108097)
- PQQ Cofactor inhibits the reaction [Rotenone results in increased positive regulation of neuron apoptotic process], in Embryo, Mammalian, Mesencephalon, Neurons, Cells, Cultured (PMID 27108097)
- PQQ Cofactor inhibits the reaction [Rotenone results in increased positive regulation of neuron apoptotic process], in Pars Compacta (PMID 27108097)
- Rotenone results in increased positive regulation of neuron apoptotic process, in Dopaminergic Neurons, Cell Line (PMID 27535828)
- Rotenone results in increased positive regulation of neuron apoptotic process, in Embryo, Mammalian, Mesencephalon, Neurons, Cells, Cultured (PMID 27108097)
- Rotenone results in increased positive regulation of neuron apoptotic process, in Pars Compacta (PMID 27108097)
- 2-(2-amino-3-methoxyphenyl)-4H-1-benzopyran-4-one inhibits the reaction [Aprepitant inhibits the reaction [Rotenone results in increased positive regulation of neuron death]], in Corpus Striatum, Substantia Nigra (PMID 37224993)
- acetovanillone inhibits the reaction [[Rotenone co-treated with Soot] results in increased positive regulation of neuron death], in Dopaminergic Neurons, Cells, Cultured (PMID 28283350)
- Aprepitant inhibits the reaction [Rotenone results in increased positive regulation of neuron death], in Corpus Striatum, Substantia Nigra (PMID 37224993)
- Biological Products inhibits the reaction [Rotenone results in increased positive regulation of neuron death], in Retinal Ganglion Cells (PMID 31969611)
- diphenyleneiodonium inhibits the reaction [[Rotenone co-treated with Soot] results in increased positive regulation of neuron death], in Dopaminergic Neurons, Cells, Cultured (PMID 28283350)
- Exenatide inhibits the reaction [Rotenone results in increased positive regulation of neuron death], in Corpus Striatum, Dopaminergic Neurons (PMID 28918840)
- icariin inhibits the reaction [Rotenone results in increased positive regulation of neuron death], in Substantia Nigra, Dopaminergic Neurons (PMID 31251943)
- ITGAM protein promotes the reaction [[Rotenone co-treated with Soot] results in increased positive regulation of neuron death], in Dopaminergic Neurons, Cells, Cultured (PMID 28283350)
- lomerizine inhibits the reaction [Rotenone results in increased positive regulation of neuron death], in Retinal Ganglion Cells (PMID 31969611)
- Memantine inhibits the reaction [Rotenone results in increased positive regulation of neuron death], in Retinal Ganglion Cells (PMID 31969611)
- PQQ Cofactor inhibits the reaction [Rotenone results in increased positive regulation of neuron death], in Pars Compacta, Neurons (PMID 26276080)
- [Rotenone co-treated with Soot] results in increased positive regulation of neuron death, in Dopaminergic Neurons, Cells, Cultured (PMID 28283350)
- Rotenone promotes the reaction [Soot results in increased positive regulation of neuron death], in Dopaminergic Neurons, Cells, Cultured (PMID 28283350)
- Rotenone results in increased positive regulation of neuron death, in Pars Compacta, Neurons (PMID 26276080)
- Rotenone results in increased positive regulation of neuron death, in Mesencephalon, Dopaminergic Neurons (PMID 14521988)
- Rotenone results in increased positive regulation of neuron death, in Dopaminergic Neurons, Cells, Cultured (PMID 28283350)
- Rotenone results in increased positive regulation of neuron death, in Substantia Nigra, Dopaminergic Neurons (PMID 31251943)
- Rotenone results in increased positive regulation of neuron death, in Corpus Striatum, Dopaminergic Neurons (PMID 28918840)
- Rotenone results in increased positive regulation of neuron death, in Mesencephalon, Dopaminergic Neurons, Cells, Cultured (PMID 31022188)
- Rotenone results in increased positive regulation of neuron death, in Retinal Ganglion Cells (PMID 31969611)
- Rotenone results in increased positive regulation of neuron death, in Retinal Horizontal Cells (PMID 31969611)
- Rotenone results in increased positive regulation of neuron death, in Corpus Striatum, Substantia Nigra (PMID 37224993)
- Soot promotes the reaction [Rotenone results in increased positive regulation of neuron death], in Dopaminergic Neurons, Cells, Cultured (PMID 28283350)
- Ellagic Acid inhibits the reaction [Rotenone results in increased positive regulation of nitric oxide biosynthetic process], in PC12 Cells (PMID 25247703)
- Resveratrol inhibits the reaction [Rotenone affects positive regulation of nitric oxide biosynthetic process], in Microglia, Cells, Cultured (PMID 23593274)
- Rotenone affects positive regulation of nitric oxide biosynthetic process, in Microglia, Cells, Cultured (PMID 23593274)
- Rotenone results in increased positive regulation of nitric oxide biosynthetic process, in PC12 Cells (PMID 25247703)
- Rotenone results in increased positive regulation of nitric oxide biosynthetic process, in Liver (PMID 28110601)
- [Rotenone results in increased positive regulation of nitric oxide biosynthetic process] which results in increased abundance of Nitric Oxide, in Liver (PMID 28110601)
- MTOR protein inhibits the reaction [[Rotenone results in increased abundance of Hydrogen Peroxide] which results in increased positive regulation of oxidative stress-induced neuron intrinsic apoptotic signaling pathway], in Neurons (PMID 25304210)
- MTOR protein inhibits the reaction [[Rotenone results in increased abundance of Hydrogen Peroxide] which results in increased positive regulation of oxidative stress-induced neuron intrinsic apoptotic signaling pathway], in PC12 Cells (PMID 25304210)
- [Rotenone results in increased abundance of Hydrogen Peroxide] which results in increased positive regulation of oxidative stress-induced neuron intrinsic apoptotic signaling pathway, in PC12 Cells (PMID 25304210)
- [Rotenone results in increased abundance of Hydrogen Peroxide] which results in increased positive regulation of oxidative stress-induced neuron intrinsic apoptotic signaling pathway, in Neurons (PMID 25304210)
- RPS6KB1 protein inhibits the reaction [[Rotenone results in increased abundance of Hydrogen Peroxide] which results in increased positive regulation of oxidative stress-induced neuron intrinsic apoptotic signaling pathway], in Neurons (PMID 25304210)
- RPS6KB1 protein inhibits the reaction [[Rotenone results in increased abundance of Hydrogen Peroxide] which results in increased positive regulation of oxidative stress-induced neuron intrinsic apoptotic signaling pathway], in PC12 Cells (PMID 25304210)
- Ellagic Acid inhibits the reaction [Rotenone results in increased positive regulation of peptidyl-cysteine S-nitrosylation], in PC12 Cells (PMID 25247703)
- Ellagic Acid inhibits the reaction [[Rotenone results in increased positive regulation of peptidyl-cysteine S-nitrosylation] which results in increased nitrosation of PDIA2 protein], in PC12 Cells (PMID 25247703)
- Rotenone results in increased positive regulation of peptidyl-cysteine S-nitrosylation, in PC12 Cells (PMID 25247703)
- [Rotenone results in increased positive regulation of peptidyl-cysteine S-nitrosylation] which results in increased nitrosation of PDIA2 protein, in PC12 Cells (PMID 25247703)
- Rotenone results in increased positive regulation of prostaglandin biosynthetic process, in Liver (PMID 28110601)
- [Rotenone results in increased positive regulation of prostaglandin biosynthetic process] which results in increased abundance of Dinoprostone, in Liver (PMID 28110601)
- Rotenone results in increased positive regulation of protein sumoylation, in PC12 Cells (PMID 28132806)
- 1-(1-acetyl-piperidine-4-yl)-3-adamantan-1-yl-urea inhibits the reaction [Rotenone results in increased positive regulation of reactive oxygen species biosynthetic process], in Dopaminergic Neurons, Cell Line (PMID 30472438)
- baicalin inhibits the reaction [Rotenone results in increased positive regulation of reactive oxygen species biosynthetic process], in PC12 Cells (PMID 25423838)
- Ellagic Acid inhibits the reaction [Rotenone results in increased positive regulation of reactive oxygen species biosynthetic process], in PC12 Cells (PMID 25247703)
- Histone Deacetylase Inhibitors inhibits the reaction [icariin inhibits the reaction [Rotenone results in increased positive regulation of reactive oxygen species biosynthetic process]], in PC12 Cells (PMID 31251943)
- Histone Deacetylase Inhibitors promotes the reaction [Rotenone results in increased positive regulation of reactive oxygen species biosynthetic process], in PC12 Cells (PMID 31251943)
- icariin inhibits the reaction [Rotenone results in increased positive regulation of reactive oxygen species biosynthetic process], in PC12 Cells (PMID 31251943)
- nardosinone inhibits the reaction [Rotenone results in increased positive regulation of reactive oxygen species biosynthetic process], in Mitochondria (PMID 35728354)
- PQQ Cofactor inhibits the reaction [Rotenone results in increased positive regulation of reactive oxygen species biosynthetic process], in Embryo, Mammalian, Mesencephalon, Neurons, Cells, Cultured (PMID 27108097)
- Resveratrol inhibits the reaction [Rotenone affects positive regulation of reactive oxygen species biosynthetic process], in Microglia, Cells, Cultured (PMID 23593274)
